Relations of Homo sapiens DCAF12L1 in Comparative Toxicogenomics Database, through Pathway Commons
Gene-to-gene relations here were derived automatically, often by joining two papers through a shared chemical. They need not mean that one gene acts on the other.

DCAF12L1 has its expression controlled by NOG [PMID 27188386].
DCAF12L1 is affected by 8-Br-cAMP [PMID 22079614]; Resveratrol [PMID 23557933]; aristolochic acid A [PMID 33212167]; benzo[a]pyrene [PMID 27901495]; copper(II) sulfate [PMID 19549813]; dorsomorphin [PMID 27188386]; phenylmercury acetate [PMID 26272509, 27188386]; trichostatin A [PMID 24935251]; valproic acid [PMID 17292431, 24383497, 24935251, 25979313, 26272509, 27188386 and 1 more].